Pathway: L-methionine biosynthesis via de novo pathway
Organism: Bacillus anthracis (strain CDC 684 / NRRL 3495)

Class: Amino-acid biosynthesis

Sub-pathway: L-methionine from L-homocysteine (MetE route)
Step 1 of 1: 5-methyltetrahydropteroyltriglutamate--homocysteine methyltransferase, gene metE (BAMEG_4259), UniProt C3LI71, EC 2.1.1.14
  5-methyltetrahydropteroyltri-L-glutamate + L-homocysteine = tetrahydropteroyltri-L-glutamate + L-methionine [RHEA:21196]
  Cofactors: Zn(2+)
  Evidence for the pathway: by sequence model

Sub-pathway: O-acetyl-L-homoserine from L-homoserine
Step 1 of 1: Homoserine O-acetyltransferase, gene metAA (BAMEG_5699), UniProt C3LFT4, EC 2.3.1.31
  L-homoserine + acetyl-CoA = O-acetyl-L-homoserine + CoA [RHEA:13701]
  Location: Cytoplasm
  Evidence for the pathway: by sequence model
